Data on one enzyme class from the literature (BRENDA) (part 3 of 4)
Reaction: Processing at the authentic HIV-1 PR recognition site and release of the mature p17 matrix and the p24 capsid protein, as a result of the cleavage of the -SQNY-/-PIVQ- cleavage site.

KM:
- kinetics of wild-type and mutant enzymes; Human T-cell leukemia virus type I [Kadas 2004]
- the Km-value of the gag protein is dependent on the concentration of (NH4)2SO4; Human T-cell leukemia virus type I [Kobayashi 1991]
- 0.0068 mM for dabsyl-(GABA)-PQVLPVMH-EDANS (pH 5.2, 37°C, modified L40I mutant enzyme lacking the 10 C-terminal amino acid residues); Human T-cell leukemia virus type I [Herger 2004]
- 0.01 mM for dabsyl-(GABA)-PQVLPVMH-EDANS (pH 5.2, 37°C, modified L40I wild-type enzyme); Human T-cell leukemia virus type I [Herger 2004]
- 0.014 mM for PPVMGVLDAP; Human T-cell leukemia virus type I [Shuker 2003]
- 0.02 mM for PPAILPIISE; Human T-cell leukemia virus type I [Shuker 2003]
- 0.028 mM for KTKLLVVQPK (5.6, 37°C); Human T-cell leukemia virus type I [Tözser 2000]
- 0.03 mM for KGPPVILPIQAP (pH 5.6, 37°C, wild-type enzyme); Human T-cell leukemia virus type I [Davis 2003]
- 0.032 mM for KTKVLVVQPK (pH 5.6, 37°C, mutant enzyme L40I); Human T-cell leukemia virus type I [Davis 2003]
- 0.033 mM for KTKVLVVQPK (pH 5.6, 37°C, wild-type enzyme); Human T-cell leukemia virus type I [Davis 2003]
- 0.034 mM for KGPPVILPIQAP (pH 5.6, 37°C, mutant enzyme L40I); Human T-cell leukemia virus type I [Davis 2003]
- 0.04 mM for KTKILVVQPK (5.6, 37°C); Human T-cell leukemia virus type I [Tözser 2000]
- 0.042 mM for APQVLF(NO2)VMHPL (full length enzyme, 37°C, pH 5.6); Human T-cell leukemia virus type I [Li 2010]
- 0.049 mM for KTKVFVVQPK (5.6, 37°C); Human T-cell leukemia virus type I [Tözser 2000]
- 0.053 mM for KTSVLVVQPK (5.6, 37°C); Human T-cell leukemia virus type I [Tözser 2000]
- 0.055 mM for 4-((4-dimethylaminophenylazo)benzoyl)-(gamma-aminobutyric acid)-PQVL-(4-nitro)Phe-VMH-(5-(2-aminoethylamino)-1-naphthalenesulfonic acid) (pH 5.2, 37°C); Human T-cell leukemia virus type I [Ha 2002]
- 0.058 mM for (((4-((4-dimethylamino)phenyl)azo)phenyl)sulfonyl)amino-(gamma-aminobutyric acid)-PQVL-F(NO2)-VMH-(5-(2-aminoethylamino)-1-naphthalenesulfonic acid) (pH 5.2, 37°C); Human T-cell leukemia virus type I [Ha 2002]
- 0.06 mM for (((4-((4-dimethylamino)phenyl)azo)phenyl)sulfonyl)amino-(gamma-aminobutyric acid)-PQVL-PVMH-(5-(2-aminoethylamino)-1-naphthalenesulfonic acid) (pH 5.2, 37°C); Human T-cell leukemia virus type I [Ha 2002]
- 0.06 mM for PQVLPVMHP; Human T-cell leukemia virus type I [Shuker 2003]
- 0.061 mM for APQVLNphVMHPL (pH 5.3, 37°C); Human T-cell leukemia virus type I [Ding 1998a]
- 0.062 mM for APQVLF(NO2)VMHPL (truncated enzyme, residues 1-116, 37°C, pH 5.6); Human T-cell leukemia virus type I [Li 2010]
- 0.062 mM for KTGVLVVQPK (5.6, 37°C); Human T-cell leukemia virus type I [Tözser 2000]
- 0.063 mM for KTKVLVVQPK (5.6, 37°C); Human T-cell leukemia virus type I [Tözser 2000]
- 0.069 mM for KGKVLVVQPK (5.6, 37°C); Human T-cell leukemia virus type I [Tözser 2000]
- 0.086 mM for KAKVLVVQPK (5.6, 37°C); Human T-cell leukemia virus type I [Tözser 2000]
- 0.087 mM for TKVLVVQPK; Human T-cell leukemia virus type I [Shuker 2003]
- 0.087 mM for TKVLVVQPK (5.6, 37°C); Human T-cell leukemia virus type I [Tözser 2000]
- 0.098 mM for APQVLPVMHP (pH 5.6, 37°C, mutant enzyme L40I); Human T-cell leukemia virus type I [Davis 2003]
- 0.115 mM for APQVLPVMHP (pH 5.6, 37°C, wild-type enzyme); Human T-cell leukemia virus type I [Davis 2003]
- 0.12 mM for KTKVGVVQPK (5.6, 37°C); Human T-cell leukemia virus type I [Tözser 2000]
- 0.12 mM for KTKVLIVQPK (5.6, 37°C); Human T-cell leukemia virus type I [Tözser 2000]
- 0.13 mM for KTFVLVVQPK (5.6, 37°C); Human T-cell leukemia virus type I [Tözser 2000]
- 0.15 mM for KTKVMVVQPK (5.6, 37°C); Human T-cell leukemia virus type I [Tözser 2000]
- 0.18 mM for KTDVLVVQPK (5.6, 37°C); Human T-cell leukemia virus type I [Tözser 2000]
- 0.18 mM for KTKVLFVQPK (5.6, 37°C); Human T-cell leukemia virus type I [Tözser 2000]
- 0.19 mM for KTKVAVVQPK (5.6, 37°C); Human T-cell leukemia virus type I [Tözser 2000]
- 0.19 mM for KTKVYVVQPK (5.6, 37°C); Human T-cell leukemia virus type I [Tözser 2000]
- 0.23 mM for DPASILPVIP; Human T-cell leukemia virus type I [Shuker 2003]
- 0.23 mM for DPASILPVIP (pH 5.6, 37°C, wild-type enzyme); Human T-cell leukemia virus type I [Davis 2003]
- 0.23 mM for KSKVLVVQPK (5.6, 37°C); Human T-cell leukemia virus type I [Tözser 2000]
- 0.244 mM for DPASILPVIP (pH 5.6, 37°C, mutant enzyme L40I); Human T-cell leukemia virus type I [Davis 2003]
- 0.26 mM for VSQIYPIVQ (pH 5.6, 37°C); Human T-cell leukemia virus type I [Tözser 2000]
- 0.26 mM for VSQLYPIVQ (pH 5.6, 37°C); Human T-cell leukemia virus type I [Tözser 2000]
- 0.3 mM for APQVLPVMHPHG; Human T-cell leukemia virus type I [Ding 1998b]
- 0.31 mM for KTKVLVVQPK (pH 5.3, 37°C); Human T-cell leukemia virus type I [Ding 1998a]
- 0.38 mM for APQVLPVMHP (truncated enzyme, residues 1-116, 37°C, pH 5.6); Human T-cell leukemia virus type I [Li 2010]
- 0.42 mM for VSQVYPIVQ (pH 5.6, 37°C); Human T-cell leukemia virus type I [Tözser 2000]
- 0.47 mM for APQVLPVMHPHG; Human T-cell leukemia virus type I [Ding 1998a]
- 0.47 mM for APQVLPVMHPHG (pH 5.3, 37°C); Human T-cell leukemia virus type I [Kobayashi 1991]
- 0.48 mM for KDKVLVVQPK (5.6, 37°C); Human T-cell leukemia virus type I [Tözser 2000]
- 0.5 mM for YVEPTAPQVLPVMHP; Human T-cell leukemia virus type I [Shuker 2003]
- 0.5 mM for YVEPTAPQVLPVMHP (pH 5.0, 37°C); Human T-cell leukemia virus type I [Kobayashi 1991]
- 0.52 mM for KTKVLVVQPK (full length enzyme, 37°C, pH 5.6); Human T-cell leukemia virus type I [Li 2010]
- 0.8 mM for APQVLPVMHP (full length enzyme, 37°C, pH 5.6); Human T-cell leukemia virus type I [Li 2010]
- 1.5-2 mM for KTKVLVVQPK (truncated enzyme, residues 1-116, 37°C, pH 5.6); Human T-cell leukemia virus type I [Li 2010]
- 54.7 mM for N6-(7-methoxycoumarin-4-yl)acetyl-L-Lys-L-Ala-L-Pro-L-Gln-L-Val-L-Leu-4-nitro-L-phenylalanine-L-Val-L-Met-L-His-L-Pro-L-Leu (His-tagged recombinant protein, pH 5.3, 37°C); Human T-cell leukemia virus type I [Kumada 2011]
- 7.31 mM for N6-(7-methoxycoumarin-4-yl)acetyl-L-Lys-L-Ala-L-Pro-L-Gln-L-Val-L-Leu-4-nitro-L-phenylalanine-L-Val-L-Met-L-His-L-Pro-L-Leu (mutant L40I, pH 5.3, 37°C); Human T-cell leukemia virus type I [Kumada 2011]

kcat:
- 0.0046 s-1 for dabsyl-(GABA)-PQVLPVMH-EDANS (pH 5.2, 37°C, modified L40I mutant enzyme lacking the 10 C-terminal amino acid residues); Human T-cell leukemia virus type I [Herger 2004]
- 0.0057 s-1 for dabsyl-(GABA)-PQVLPVMH-EDANS (pH 5.2, 37°C, modified L40I wild-type enzyme); Human T-cell leukemia virus type I [Herger 2004]
- 0.006 s-1 for KTKVLVVQPK (pH 5.3, 37°C); Human T-cell leukemia virus type I [Ding 1998a]
- 0.00833 s-1 for PPVMGVLDAP; Human T-cell leukemia virus type I [Shuker 2003]
- 0.02 s-1 for VSQVYPIVQ (pH 5.6, 37°C); Human T-cell leukemia virus type I [Tözser 2000]
- 0.023 s-1 for APQVLF(NO2)VMHPL (truncated enzyme, residues 1-116, 37°C, pH 5.6); Human T-cell leukemia virus type I [Li 2010]
- 0.05 s-1 for VSQIYPIVQ (pH 5.6, 37°C); Human T-cell leukemia virus type I [Tözser 2000]
- 0.05 s-1 for VSQLYPIVQ (pH 5.6, 37°C); Human T-cell leukemia virus type I [Tözser 2000]
- 0.085 s-1 for YVEPTAPQVLPVMHP; Human T-cell leukemia virus type I [Shuker 2003]
- 0.085 s-1 for YVEPTAPQVLPVMHP (pH 5.0, 37°C); Human T-cell leukemia virus type I [Kobayashi 1991]
- 0.143 s-1 for APQVLPVMHPHG; Human T-cell leukemia virus type I [Ding 1998b]
- 0.161 s-1 for APQVLF(NO2)VMHPL (full length enzyme, 37°C, pH 5.6); Human T-cell leukemia virus type I [Li 2010]
- 0.184 s-1 for YVEPTAPQVLPVMHP (pH 5.3, 37°C); Human T-cell leukemia virus type I [Ding 1998a]
- 0.2 s-1 for (((4-((4-dimethylamino)phenyl)azo)phenyl)sulfonyl)amino-(gamma-aminobutyric acid)-PQVL-F(NO2)-VMH-(5-(2-aminoethylamino)-1-naphthalenesulfonic acid) (pH 5.2, 37°C); Human T-cell leukemia virus type I [Ha 2002]
- 0.2 s-1 for (((4-((4-dimethylamino)phenyl)azo)phenyl)sulfonyl)amino-(gamma-aminobutyric acid)-PQVL-PVMH-(5-(2-aminoethylamino)-1-naphthalenesulfonic acid) (pH 5.2, 37°C); Human T-cell leukemia virus type I [Ha 2002]
- 0.2 s-1 for 4-((4-dimethylaminophenylazo)benzoyl)-(gamma-aminobutyric acid)-PQVL-(4-nitro)Phe-VMH-(5-(2-aminoethylamino)-1-naphthalenesulfonic acid) (pH 5.2, 37°C); Human T-cell leukemia virus type I [Ha 2002]
- 0.22 s-1 for PQVLPVMHP; Human T-cell leukemia virus type I [Shuker 2003]
- 0.27 s-1 for KTKVGVVQPK (pH 5.6, 37°C); Human T-cell leukemia virus type I [Tözser 2000]
- 0.36 s-1 for KTKVLFVQPK (pH 5.6, 37°C); Human T-cell leukemia virus type I [Tözser 2000]
- 0.44 s-1 for KTFVLVVQPK (pH 5.6, 37°C); Human T-cell leukemia virus type I [Tözser 2000]
- 0.48 s-1 for KTVVLVVQPK (pH 5.6, 37°C); Human T-cell leukemia virus type I [Tözser 2000]
- 0.52 s-1 for KTLVLVVQPK (pH 5.6, 37°C); Human T-cell leukemia virus type I [Tözser 2000]
- 0.62 s-1 for DPASILPVIP (pH 5.6, 37°C, mutant enzyme L40I); Human T-cell leukemia virus type I [Davis 2003]
- 0.64 s-1 for N6-(7-methoxycoumarin-4-yl)acetyl-L-Lys-L-Ala-L-Pro-L-Gln-L-Val-L-Leu-4-nitro-L-phenylalanine-L-Val-L-Met-L-His-L-Pro-L-Leu (His-tagged recombinant protein, pH 5.3, 37°C); Human T-cell leukemia virus type I [Kumada 2011]
- 0.7 s-1 for DPASILPVIP; Human T-cell leukemia virus type I [Shuker 2003]
- 0.7 s-1 for DPASILPVIP (pH 5.6, 37°C, wild-type enzyme); Human T-cell leukemia virus type I [Davis 2003]
- 1.1 s-1 for KDKVLVVQPK (pH 5.6, 37°C); Human T-cell leukemia virus type I [Tözser 2000]
- 1.2 s-1 for KTGVLVVQPK (pH 5.6, 37°C); Human T-cell leukemia virus type I [Tözser 2000]
- 1.5 s-1 for KTKFLVVQPK (pH 5.6, 37°C); Human T-cell leukemia virus type I [Tözser 2000]
- 1.5 s-1 for KTKVLIVQPK (pH 5.6, 37°C); Human T-cell leukemia virus type I [Tözser 2000]
- 10 s-1 for KTKVLVVQPK (pH 5.6, 37°C); Human T-cell leukemia virus type I [Tözser 2000]
- 11.7 s-1 for KTKVYVVQPK (pH 5.6, 37°C); Human T-cell leukemia virus type I [Tözser 2000]
- 16.4 s-1 for KTKVFVVQPK (pH 5.6, 37°C); Human T-cell leukemia virus type I [Tözser 2000]
- 2.08 s-1 for KTSVLVVQPK (pH 5.6, 37°C); Human T-cell leukemia virus type I [Tözser 2000]
- 2.16 s-1 for APQVLF(NO2)VMHPL (pH 5.3, 37°C); Human T-cell leukemia virus type I [Ding 1998a]
- 2.3 s-1 for KPKVLVVQPK (pH 5.6, 37°C); Human T-cell leukemia virus type I [Tözser 2000]
- 2.3 s-1 for KTDVLVVQPK (pH 5.6, 37°C); Human T-cell leukemia virus type I [Tözser 2000]
- 2.4 s-1 for KTAVLVVQPK (pH 5.6, 37°C); Human T-cell leukemia virus type I [Tözser 2000]
- 2.5 s-1 for KLKVLVVQPK (pH 5.6, 37°C); Human T-cell leukemia virus type I [Tözser 2000]
- 2.5 s-1 for KTKILVVQPK (pH 5.6, 37°C); Human T-cell leukemia virus type I [Tözser 2000]
- 2.7 s-1 for KVKVLVVQPK (pH 5.6, 37°C); Human T-cell leukemia virus type I [Tözser 2000]
- 2.7 s-1 for TKVLVVQPK; Human T-cell leukemia virus type I [Shuker 2003]
- 2.7 s-1 for TKVLVVQPK (pH 5.6, 37°C); Human T-cell leukemia virus type I [Tözser 2000]
- 2.8 s-1 for KTKVLVVQPK (truncated enzyme, residues 1-116, 37°C, pH 5.6); Human T-cell leukemia virus type I [Li 2010]
- 3.1 s-1 for KAKVLVVQPK (pH 5.6, 37°C); Human T-cell leukemia virus type I [Tözser 2000]
- 3.3 s-1 for KTKLLVVQPK (pH 5.6, 37°C); Human T-cell leukemia virus type I [Tözser 2000]
- 3.3 s-1 for PPAILPIISE; Human T-cell leukemia virus type I [Shuker 2003]
- 3.7 s-1 for KTKVLLVQPK (pH 5.6, 37°C); Human T-cell leukemia virus type I [Tözser 2000]
- 4.1 s-1 for KTKVMVVQPK (pH 5.6, 37°C); Human T-cell leukemia virus type I [Tözser 2000]
- 4.3 s-1 for APQVLPVMHP (truncated enzyme, residues 1-116, 37°C, pH 5.6); Human T-cell leukemia virus type I [Li 2010]
- 42.9 s-1 for N6-(7-methoxycoumarin-4-yl)acetyl-L-Lys-L-Ala-L-Pro-L-Gln-L-Val-L-Leu-4-nitro-L-phenylalanine-L-Val-L-Met-L-His-L-Pro-L-Leu (mutant L40I, pH 5.3, 37°C); Human T-cell leukemia virus type I [Kumada 2011]
- 5.15 s-1 for KTKVLVVQPK (pH 5.6, 37°C, wild-type enzyme); Human T-cell leukemia virus type I [Davis 2003]
- 5.18 s-1 for KTKVLVVQPK (pH 5.6, 37°C, mutant enzyme L40I); Human T-cell leukemia virus type I [Davis 2003]
- 5.7 s-1 for KTKVAVVQPK (pH 5.6, 37°C); Human T-cell leukemia virus type I [Tözser 2000]
- 6.26 s-1 for KGPPVILPIQAP (pH 5.6, 37°C, mutant enzyme L40I); Human T-cell leukemia virus type I [Davis 2003]
- 6.7 s-1 for KTKVLVVQPK (full length enzyme, 37°C, pH 5.6); Human T-cell leukemia virus type I [Li 2010]
- 6.78 s-1 for APQVLPVMHP (pH 5.6, 37°C, mutant enzyme L40I); Human T-cell leukemia virus type I [Davis 2003]
- 6.8 s-1 for KGKVLVVQPK (pH 5.6, 37°C); Human T-cell leukemia virus type I [Tözser 2000]
- 6.91 s-1 for KGPPVILPIQAP (pH 5.6, 37°C, wild-type enzyme); Human T-cell leukemia virus type I [Davis 2003]
- 8.3 s-1 for APQVLPVMHP (full length enzyme, 37°C, pH 5.6); Human T-cell leukemia virus type I [Li 2010]
- 8.67 s-1 for APQVLPVMHP (pH 5.6, 37°C, wild-type enzyme); Human T-cell leukemia virus type I [Davis 2003]
- 9.2 s-1 for KSKVLVVQPK (pH 5.6, 37°C); Human T-cell leukemia virus type I [Tözser 2000]

kcat/KM:
- 0.37 mM-1 s-1 for APQVLF(NO2)VMHPL (truncated enzyme, residues 1-116, 37°C, pH 5.6); Human T-cell leukemia virus type I [Li 2010]
- 1.14 mM-1 s-1 for APQVLPVMHP (truncated enzyme, residues 1-116, 37°C, pH 5.6); Human T-cell leukemia virus type I [Li 2010]
- 1.87 mM-1 s-1 for KTKVLVVQPK (truncated enzyme, residues 1-116, 37°C, pH 5.6); Human T-cell leukemia virus type I [Li 2010]
- 10.4 mM-1 s-1 for APQVLPVMHP (full length enzyme, 37°C, pH 5.6); Human T-cell leukemia virus type I [Li 2010]
- 11.7 mM-1 s-1 for N6-(7-methoxycoumarin-4-yl)acetyl-L-Lys-L-Ala-L-Pro-L-Gln-L-Val-L-Leu-4-nitro-L-phenylalanine-L-Val-L-Met-L-His-L-Pro-L-Leu (His-tagged recombinant protein, pH 5.3, 37°C); Human T-cell leukemia virus type I [Kumada 2011]
- 12.8 mM-1 s-1 for KTKVLVVQPK (full length enzyme, 37°C, pH 5.6); Human T-cell leukemia virus type I [Li 2010]
- 3.82 mM-1 s-1 for APQVLF(NO2)VMHPL (full length enzyme, 37°C, pH 5.6); Human T-cell leukemia virus type I [Li 2010]
- 5860 mM-1 s-1 for N6-(7-methoxycoumarin-4-yl)acetyl-L-Lys-L-Ala-L-Pro-L-Gln-L-Val-L-Leu-4-nitro-L-phenylalanine-L-Val-L-Met-L-His-L-Pro-L-Leu (mutant L40I, pH 5.3, 37°C); Human T-cell leukemia virus type I [Kumada 2011]

Specific activity:
- 0.111 µmol/min/mg; Human T-cell leukemia virus type I [Kobayashi 1991]

Function:
- the active sites are located between the two monomer chains comprising residues Arg10, Leu30, Asp32, Gly34, Ala35, Asp36, Met37, Val39, Leu56, Leu57, Ala59, Leu91, Trp98, and Ile100; Human T-cell leukemia virus type I [Selvaraj 2015]
- two acidic residues are located in the narrow tunnel-shaped active site of enzyme accommodating substrates or inhibitors. The residues located in the HTLV-1 active site include Arg10, Lys95, Asn96, and Asn97 in the S3 subsite, residues Asp36, Met37, Asn53, Thr54, Ser55, Cys90, and Val92 in the S4 subsite, and residues Leu30, Gly34, Val56, Leu57, Gln96, Gln97, Trp98 in the S1 subsite, as well as two catalytic aspartyl residues (Asp32) positioned in both symmetrical chains of protease; Human T-cell leukemia virus type I [Kheirabadi 2016]
- malfunction (hydrophobic force plays an important role in suppressing protease activity especially for HTLV-1 protease, which in turn prevents the virus maturity); Human T-cell leukemia virus type I [Kheirabadi 2016]
- physiological function (HTLV-1 protease is an aspartic protease and crucial for processing of the virus proteins); Human T-cell leukemia virus type I [Tatsumi 2010]
- physiological function (HTLV-1 protease is an aspartic protease responsible for the processing of Gag and Gag-pro-pol polyprotein during virus maturation and catalyzes an essential step in virus replication cycle); Human T-cell leukemia virus type I [Kheirabadi 2016]
- physiological function (the enzyme is required in the virus replication mechanism); Human T-cell leukemia virus type I [Selvaraj 2015]

Post-translational modification:
- formation of a disulfide bridge, reversible oxidative modification as a mechanism for regulating retroviral protease dimerization and activation, regulation through reversible glutathionylation of its two conserved cysteine residues; Human T-cell leukemia virus type I [Davis 2003]

Variants:
- chemical synthesis of a full-length HTLV protease and a C-terminally truncated form encompassing residues 1-116. Constructs contain an S47C mutation for native chemical ligation and an L40I mutation that suppresses known autolysis of the protease without altering its catalytic activity. Truncation of the C-terminal tail lowers the turnover number of the viral enzyme by a factor of 2 and its catalytic efficiency by roughly tenfold; Human T-cell leukemia virus type I [Li 2010]
- construction of a L40I mutant enzyme lacking the 10 C-terminal amino acid residues, the mutant shows slightly increased activity compared to the wild-type enzyme; Human T-cell leukemia virus type I [Herger 2004]
- deletional analyses indicates that Asp38-Gly152 with an additional met-Pro sequence at the N-terminus is probably sufficient for the enzymatic activity, although the mature HTLV-1 protease consists of Pro33-Leu157. Pro148-Gly152 is important for the enzymatic activity, in addition to Gly143-Leu147 involved in the beta-sheet; Human T-cell leukemia virus type I [Hayakawa 1992]
- A59I (site-directed mutagenesis, highly reduced activity compared to the wild-type enzyme, no folding); Human T-cell leukemia virus type I [Kadas 2004]
- F67Q (site-directed mutagenesis, inactive mutant, no folding); Human T-cell leukemia virus type I [Kadas 2004]
- L40I (mutant used for inhibitor screening); Human T-cell leukemia virus type I [Nguyen 2011b]
- L40I (protease used in the assay is an L40I mutant of the wild-type protease to prevent autolysis and improve stability); Human T-cell leukemia virus type I [Zhang 2008]
- L40I (site-directed mutagenesis, modified wild-type protease); Human T-cell leukemia virus type I [Herger 2004]
- L40I (the mutation of the protease prevents autolysis and enhances enzyme stability and substrate cleavage); Human T-cell leukemia virus type I [Satoh 2010]
- L49I (autoproteolysis resistant mutant enzyme. KM-values and turnover-numbers are comparable to that of wild-type enzyme); Human T-cell leukemia virus type I [Davis 2003]
- L57G (site-directed mutagenesis, inactive mutant, no folding); Human T-cell leukemia virus type I [Kadas 2004]
- M37A (site-directed mutagenesis, inactive mutant, no folding); Human T-cell leukemia virus type I [Kadas 2004]
- M37D (mutation introduced to mimick HIV protease inhibitor binding site. Met37 is playing the vital role in ejection of HIV protease inhibitors from the binding pocket of HTLV protease); Human T-cell leukemia virus type I [Selvaraj 2014]
- M37D (site-directed mutagenesis, inactive mutant, no folding); Human T-cell leukemia virus type I [Kadas 2004]
- M37I (site-directed mutagenesis, reduced activity and highly reduced folding efficiency compared to the wild-type enzyme); Human T-cell leukemia virus type I [Kadas 2004]
- M37N (site-directed mutagenesis, inactive mutant, no folding); Human T-cell leukemia virus type I [Kadas 2004]
- M37V (site-directed mutagenesis, reduced activity and folding efficiency compared to the wild-type enzyme); Human T-cell leukemia virus type I [Kadas 2004]
- N96T (site-directed mutagenesis, highly reduced activity compared to the wild-type enzyme, no folding); Human T-cell leukemia virus type I [Kadas 2004]
- N96T/N97P/W98V (site-directed mutagenesis, inactive mutant, no folding); Human T-cell leukemia virus type I [Kadas 2004]
- N97P (site-directed mutagenesis, highly reduced activity compared to the wild-type enzyme, no folding); Human T-cell leukemia virus type I [Kadas 2004]
- V56I (site-directed mutagenesis, inactive mutant, no folding); Human T-cell leukemia virus type I [Kadas 2004]
- V56I/L57G/A59I (site-directed mutagenesis, reduced activity and folding efficiency compared to the wild-type enzyme); Human T-cell leukemia virus type I [Kadas 2004]
- V56I/L57G/A59I/N96T/N97P/W98V (site-directed mutagenesis, inactive mutant, no folding); Human T-cell leukemia virus type I [Kadas 2004]
- W98V (site-directed mutagenesis, highly reduced activity compared to the wild-type enzyme, no folding); Human T-cell leukemia virus type I [Kadas 2004]

Subunits:
- molecular structure modeling of wild-type enzyme with bound substrate KTKVLVVQPK; Human T-cell leukemia virus type I [Kadas 2004]
- the 10 C-terminal residues of HTLV-I protease are not necessary for enzymatic activity, structure model of wild-type enzyme and mutant enzyme lacking the 10 C-terminal amino acid residues; Human T-cell leukemia virus type I [Herger 2004]
- x * 13000, SDS-PAGE of recombinant enzyme; Human T-cell leukemia virus type I [Kumada 2011]
- x * 13672, ESI-MS of full length enzyme; Human T-cell leukemia virus type I [Li 2010]
- dimer (2 * 14400, SDS-PAGE); Human T-cell leukemia virus type I [Kobayashi 1991]
- dimer (structure analysis and modeling, overview); Human T-cell leukemia virus type I [Li 2005]
- homodimer; Human T-cell leukemia virus type I [Kheirabadi 2016]
- homodimer (the two chains of HTLV-1 PR monomer are bound by non-bonded interactions with active site, at the interface between two monomers); Human T-cell leukemia virus type I [Selvaraj 2015]
- monomer (1 * 14400, SDS-PAGE); Human T-cell leukemia virus type I [Kobayashi 1991]
- trimer (the trimer consists of three homodimers); Human T-cell leukemia virus type I [Satoh 2010]

Molecular weight:
- 13000 Da (x * 13000, SDS-PAGE of recombinant enzyme); Human T-cell leukemia virus type I [Kumada 2011]
- 13672 Da (x * 13672, ESI-MS of full length enzyme); Human T-cell leukemia virus type I [Li 2010]
- 14400 Da (1 * 14400, SDS-PAGE); Human T-cell leukemia virus type I [Kobayashi 1991]
- 14400 Da (2 * 14400, SDS-PAGE); Human T-cell leukemia virus type I [Kobayashi 1991]
- 27000 Da (gel filtration); Human T-cell leukemia virus type I [Kobayashi 1991]

pH optimum:
- 5.2 (assay at); Human T-cell leukemia virus type I [Herger 2004]
- 5.2-5.3; Human T-cell leukemia virus type I [Ha 2002]
- 5.3; Human T-cell leukemia virus type I [Ding 1998b]
- 5.5 (assay at); Human T-cell leukemia virus type I [Li 2005]
- 5.6 (assay at); Human T-cell leukemia virus type I [Kadas 2004]

pH range:
- 5-5.4 (pH 5.0: about 40% of maximal activity, pH 5.4: about 55% of maximal activity); Human T-cell leukemia virus type I [Ha 2002]

Temperature optimum:
- 35-40 °C; Human T-cell leukemia virus type I [Ha 2002]
- 37 °C (assay at); Human T-cell leukemia virus type I [Herger 2004, Kadas 2004, Li 2005, Naka 2006]

Storage:
- mutant L40I does not form aggregates and is stable as a 240 microM pH 7.0 stock solution for at least 2 months at 4°C, even with freeze-thawing; Human T-cell leukemia virus type I [Kumada 2011]

Crystal structure:
- all-atom molecular dynamics simulations for both retroviral proteases from HIV-1 and HTLV-I in their ligand-free states and in complex with model substrates. The two catalytic aspartates D32/D32' of HTLV-PR exhibit slightly repulsive interactions with the substrate. Inspection of the electrostatic interaction energy, reveals a large attractive electrostatic interaction of D32/D32' with the substrate that overcompensates for the repulsive van der Waals interactions. The nonconserved residues HIV-PR D30/D30' and HTLV-PR M37/M37' also contribute strongly to the binding of the substrate analogs in both proteases. Interactions in both proteases occur at the same spatial sites and with similar binding energies. There care high similarities between the dynamic behaviors of the flap structures, especially in the ligand-free state; Human T-cell leukemia virus type I [Rücker 2011]
- computer-assisted modeling experiments on inhibitor N2-[(2S)-2-amino-2-(2,4,6-trifluorophenyl)ethyl]-N-[(2S)-4-[(4R)-4-[(2,2-dimethylpropyl)carbamoyl]-5,5-dimethyl-1,3-thiazolidin-3-yl]-4-oxo-1-phenylbutan-2-yl]-3-methyl-L-valinamide in complex with a truncated L40I mutation HTLV-I protease show that hydrogen bond interactions are present throughout the backbone anchoring the docked compound with the catalytic Asp32 and Asp320 residues from each respective chain of the homodimeric protease, along with Gly340, Asp360, and Leu570. Hydrogen bond interactions with Asp36 and the flap residues Ala59 and Ala590 are mediated through water. Hydration of the terminal free amino group mediates a link with the amide nitrogen of Leu570; Human T-cell leukemia virus type I [Nguyen 2011a]
- computer-assisted modeling using inhibitors N2-[(2S)-2-(b-alanylamino)-2-phenylacetyl]-N-[(2S)-4-[(4R)-4-[(2,2-dimethylpropyl)carbamoyl]-5,5-dimethyl-1,3-thiazolidin-3-yl]-4-oxo-1-phenylbutan-2-yl]-3-methyl-L-valinamide and N2-[(2S)-2-(butanoylamino)-2-phenylacetyl]-N-[(2S)-4-[(4R)-4-[(2,2-dimethylpropyl)carbamoyl]-5,5-dimethyl-1,3-thiazolidin-3-yl]-4-oxo-1-phenylbutan-2-yl]-3-methyl-L-valinamide; Human T-cell leukemia virus type I [Nguyen 2011b]
- HTLV-1 PR complexed with Ac-Ala-Pro-Gln-Val-Sta-Val-Met-His-Pro, hanging drop vapor diffusion method, using 17% (w/v) PEG 8000, 16% PEG (w/v) 300, 0.1 M sodium acetate (pH 5.2), at 20°C. HTLV-1 PR complexed with KNI-10562, hanging drop vapor diffusion method, using 26% (w/v) pentaerythritol ethoxylate and 0.2 M ZnSO4 in 0.1 M Bis-Tris buffer (pH 5.2), at 20°C. HTLV-1PR complexed with KNI-10683, hanging drop vapor diffusion method, using 17% (w/v) PEG 8000, 16% (w/v) PEG 300, 10 mM dithiothreitol, and 0.2M KH2PO4 in 0.1 M Bis-Tris buffer, pH 5.2, at 20°C; Human T-cell leukemia virus type I [Satoh 2010]
- molecular dynamics simulation. In the apo-enzyme, the two catalytic residues are chemically equivalent and are expected to be both unprotonated. Upon substrate binding, the catalytic residues of HTLV-1 protease evolve to a singly protonated state, in which the carboxylic oxygen atom OD1 of Asp32 is protonated and forms a hydrogen bond with the OD1 atom of Asp32' , which is unprotonated; Human T-cell leukemia virus type I [Ma 2015]
- purified enzyme in complex with inhibitors 9 and 10, X-ray diffraction structure determination and analysis at 2.8 A and 3.25 A resolution, respectively, modelling; Human T-cell leukemia virus type I [Kuhnert 2015]
- purified recombinant HTLV-1 PR in complex with inhibitor Ac-Ala-Pro-Gln-Val-statine-Val-Met-His-Pro, enzyme-inhibitor ratio of 1:10, 5°C, hanging drop vapor diffusion method, mxing of 0.004 ml of protein solution and of well solution, the latter containing 17% PEG 8000, 16% PEG 300, and 10 mM DTT, in 0.1 M acetate buffer, pH 5.2, X-ray diffraction structure determination and analysis at 2.6 A resolution, structure analysis and modeling, overview; Human T-cell leukemia virus type I [Li 2005]
- sequence and structural alignments of HTLV-1 protease and HIV-1 protease. 95% of ligand recognizing active site amino acids are common in both receptors, the approved drugs of HIV proteases are unable to function as HTLV-1 protease inhibitors. The reported amino acid Asp30 from HIV-1 proease is substituted as Met37 in HTLV protease. Met37 is playing the vital role in ejection of HIV protease inhibitors from the binding pocket of HTLV protease; Human T-cell leukemia virus type I [Selvaraj 2014]

Enzyme: EC 3.4.23.B8: human T-cell leukemia virus type 1 protease.

References:
[Kobayashi 1991] Kobayashi, M.; Ohi, Y.; Asano, T.; Hayakawa, T.; Kato, K.; Kakinuma, A.; Hatanaka, M. Purification and characterization of human T-cell leukemia virus type I protease produced in Escherichia coli (1991), FEBS Lett., 293, 106-110.
[Ding 1998a] Ding, Y.S.; Rich, D.H.; Ikeda, R.A. Substrates and inhibitors of human T-cell leukemia virus type I protease (1998), Biochemistry, 37, 17514-17518.
[Hayakawa 1992] Hayakawa, T.; Misumi, Y.; Kobayashi, M.; Yamamoto, Y.; Fujisawa, Y. Requirement of N- and C-terminal regions for enzymatic activity of human T-cell leukemia virus type I protease (1992), Eur. J. Biochem., 206, 919-925.
[Tözser 2000] Tözser, J.; Zahuczky, G.; Bagossi, P.; Louis, J.M.; Copeland, T.D.; Oroszlan, S.; Harrison, R.W.; Weber, I.T. Comparison of the substrate specificity of the human T-cell leukemia virus and human immunodeficiency virus proteinases (2000), Eur. J. Biochem., 267, 6287-6295.
[Davis 2003] Davis, D.A.; Brown, C.A.; Newcomb, F.M.; Boja, E.S.; Fales, H.M.; Kaufman, J.; Stahl, S.J.; Wingfield, P.; Yarchoan, R. Reversible oxidative modification as a mechanism for regulating retroviral protease dimerization and activation (2003), J. Virol., 77, 3319-3325.
[Ding 1998b] Ding, Y.S.; Owen, S.M.; Lal, R.B.; Ikeda, R.A. Efficient expression and rapid purification of human T-cell leukemia virus type 1 protease (1998), J. Virol., 72, 3383-3386.
[Ha 2002] Ha, J.J.; Gaul, D.A.; Mariani, V.L.; Ding, Y.S.; Ikeda, R.A.; Shuker, S.B. HTLV-I protease cleavage of P19/24 substrates is not dependent on NaCl concentration (2002), Bioorg. Chem., 30, 138-144.
[Shuker 2003] Shuker, S.B.; Mariani, V.L.; Herger, B.E.; Dennison, K.J. Understanding HTLV-I Protease (2003), Chem. Biol., 10, 373-380.
[Herger 2004] Herger, B.E.; Mariani, V.L.; Dennison, K.; Shuker, S.B. The 10 C-terminal residues of HTLV-I protease are not necessary for enzymatic activity (2004), Biochem. Biophys. Res. Commun., 320, 1306-1308.
[Kadas 2004] Kadas, J.; Weber, I.T.; Bagossi, P.; Miklossy, G.; Boross, P.; Oroszlan, S.; Toezser, J. Narrow substrate specificity and sensitivity toward ligand-binding site mutations of human T-cell Leukemia virus type 1 protease (2004), J. Biol. Chem., 279, 27148-27157.
[Li 2005] Li, M.; Laco, G.S.; Jaskolski, M.; Rozycki, J.; Alexandratos, J.; Wlodawer, A.; Gustchina, A. Crystal structure of human T cell leukemia virus protease, a novel target for anticancer drug design (2005), Proc. Natl. Acad. Sci. USA, 102, 18332-18337.
[Zhang 2008] Zhang, M.; Nguyen, J.T.; Kumada, H.O.; Kimura, T.; Cheng, M.; Hayashi, Y.; Kiso, Y. Synthesis and activity of tetrapeptidic HTLV-I protease inhibitors possessing different P(3)-cap moieties (2008), Bioorg. Med. Chem., 16, 5795-5802.
[Naka 2006] Naka, H.; Teruya, K.; Bang, J.K.; Aimoto, S.; Tatsumi, T.; Konno, H.; Nosaka, K.; Akaji, K. Evaluations of substrate specificity and inhibition at PR/p3 cleavage site of HTLV-1 protease (2006), Bioorg. Med. Chem. Lett., 16, 3761-3764.
[Tatsumi 2010] Tatsumi, T.; Awahara, C.; Naka, H.; Aimoto, S.; Konno, H.; Nosaka, K.; Akaji, K. Evaluation of retro-inverso modifications of HTLV-1 protease inhibitors containing a hydroxyethylamine isoster (2010), Bioorg. Med. Chem., 18, 2720-2727.
[Satoh 2010] Satoh, T.; Li, M.; Nguyen, J.T.; Kiso, Y.; Gustchina, A.; Wlodawer, A. Crystal structures of inhibitor complexes of human T-cell leukemia virus (HTLV-1) protease (2010), J. Mol. Biol., 401, 626-641.
[Nguyen 2011a] Nguyen, J.; Kato, K.; Kumada, H.; Hidaka, K.; Kimura, T.; Kiso, Y. Maintaining potent HTLV-I protease inhibition without the P3-cap moiety in small tetrapeptidic inhibitors (2011), Bioorg. Med. Chem. Lett., 21, 1832-1837.
[Nguyen 2011b] Nguyen, J.T.; Kato, K.; Hidaka, K.; Kumada, H.O.; Kimura, T.; Kiso, Y. Design and synthesis of several small-size HTLV-I protease inhibitors with different hydrophilicity profiles (2011), Bioorg. Med. Chem. Lett., 21, 2425-2429.
[Li 2010] Li, C.; Li, X.; Lu, W. Total chemical synthesis of human T-cell leukemia virus type 1 protease via native chemical ligation (2010), Biopolymers, 94, 487-494.
[Rücker 2011] Rücker, P.; Horn, A.; Meiselbach, H.; Sticht, H. A comparative study of HIV-1 and HTLV-I protease structure and dynamics reveals a conserved residue interaction network (2011), J. Mol. Model., 17, 2693-2705.
[Kumada 2011] Kumada, H.O.; Nguyen, J.T.; Kakizawa, T.; Hidaka, K.; Kimura, T.; Hayashi, Y.; Kiso, Y. Development of [Ile40]HTLV-I protease inhibition assay using novel fluorogenic and chromogenic substrate (2011), J. Pept. Sci., 17, 569-575.
[Ma 2015] Ma, S.; Vogt, K.; Petrillo, N.; Ruhoff, A. Characterizing the protonation states of the catalytic residues in apo and substrate-bound human T-cell leukemia virus type 1 protease (2015), Comput. Biol. Chem., 56, 61-70.
[Selvaraj 2014] Selvaraj, C.; Singh, P.; Singh, S.K. Molecular insights on analogs of HIV PR inhibitors toward HTLV-1 PR through QM/MM interactions and molecular dynamics studies: comparative structure analysis of wild and mutant HTLV-1 PR (2014), J. Mol. Recognit., 27, 696-706.
[Kuhnert 2015] Kuhnert, M.; Blum, A.; Steuber, H.; Diederich, W.E. Privileged structures meet human T-cell leukemia virus-1 (HTLV-1) C2-symmetric 3,4-disubstituted pyrrolidines as nonpeptidic HTLV-1 protease inhibitors (2015), J. Med. Chem., 58, 4845-4850 .
[Kheirabadi 2016] Kheirabadi, M.; Maleki, J.; Soufian, S.; Hosseini, S. Design of new potent HTLV-1 protease inhibitors in silico study (2016), Mol. Biol. Res. Commun., 5, 19-30 .
[Selvaraj 2015] Selvaraj, C.; Omer, A.; Singh, P.; Singh, S. Molecular insights of protein contour recognition with ligand pharmacophoric sites through combinatorial library design and MD simulation in validating HTLV-1 PR inhibitors (2015), Mol. Biosyst., 11, 178-189 .